A mathematical model (Arabidopsis thaliana)

Compartments: cell (size 1) GO:0005623; extracellular (size 1) GO:0005615

Species
- Auxin: in cell; initial 0.1; CHEBI:22676
- X: in cell; initial 0.1
- PLSp: in cell; initial 0.1; GeneID 3770598; UniProt Q8LLV8 PLS
- Ra: in cell; initial 0; fixed; GO:0010011
- Ra*: symbol Ra_star; in cell; initial 1; GO:0010011
- Ra_total: symbol RaT; in cell; initial 1; fixed; GO:0010011
- CK: in cell; initial 0.1; CHEBI:23530
- ET: in cell; initial 0.1; CHEBI:18153; KEGG C06547
- PLSm: in cell; initial 0.1; GeneID 3770598
- Re: in cell; initial 0; fixed; UniProt P49333 ETR1; UniProt Q0WPQ2 ETR2
- Re_total: symbol ReT; in cell; initial 0.3; fixed; UniProt P49333 ETR1
- Re*: symbol Re_star; in cell; initial 0.3; UniProt P49333 ETR1
- CTR1: in cell; initial 0; fixed; UniProt Q05609 CTR1
- CTR1_total: symbol CTR1T; in cell; initial 0.3; fixed; UniProt Q05609 CTR1
- CTR1*: symbol CTR1_star; in cell; initial 0.3; UniProt Q05609 CTR1
- IAA: in extracellular; initial 0; fixed; CHEBI:16411; KEGG C00954
- ACC: in extracellular; initial 0; fixed; CHEBI:18053
- Cytokinin_ext: symbol CK_ex; in extracellular; initial 0; fixed; CHEBI:23530

Reactions
1. v1: Auxin Transport to the cell (transport): (nothing) => Auxin
   inhibitor: X
   rate = compartment_1 * function_2(k1a, X, k1)
   GO:0060918
2. v2: Auxin biosynthesis in the cell (production): (nothing) => Auxin
   stimulator: ET
   inhibitor: CK
   enzymatic catalyst: PLSp
   rate = compartment_1 * function_3(k2, k2a, ET, CK, k2b, PLSp, k2c)
   GO:0009851
3. v3: Auxin removal from the cell (degradation): Auxin => (nothing)
   stimulator: X
   rate = compartment_1 * function_1(k3, k3a, X, Auxin)
   GO:0009852
4. v4: Conversion of auxin receptor from the inactivated form to the activated form (biochemical reaction): Ra => Ra*
   essential activator: Auxin
   rate = compartment_1 * function_4(k4, Auxin, Ra)
   GO:0010929
5. v5: Conversion of  auxin receptor from the activated form   to the inactivated form (biochemical reaction): Ra* => Ra
   rate = compartment_1 * k5 * Ra_star
   GO:0010930
6. v6: Transcription of POLARIS gene (transcription): (nothing) => PLSm
   essential activator: Ra*
   inhibitor: ET
   rate = compartment_1 * function_6(k6, Ra_star, ET, k6a)
   GO:0009299
7. v7: Decay of mRNA of POLARIS gene (degradation): PLSm => (nothing)
   rate = compartment_1 * function_7(k7, PLSm)
   GO:0006402
8. v8: Translation of POLARIS gene (translation): (nothing) => PLSp
   essential activator: PLSm
   rate = compartment_1 * function_8(k8, PLSm)
   GO:0006412
9. v9: Decay of protein of POLARIS gene (degradation): PLSp => (nothing)
   rate = compartment_1 * function_9(k9, PLSp)
   GO:0030163
10. v10: Conversion of the inactivated form of ethylene receptor to its activated form by PLSp  (biochemical reaction): Re => Re*
   non-essential activator: PLSp
   rate = compartment_1 * function_10(k10, PLSp, k10a, Re)
11. v11: Conversion of the activated form of ethylene receptor to its inactivated form (biochemical reaction): Re* => Re
   essential activator: ET
   rate = compartment_1 * function_12(Re_star, ET, k11)
12. v12: Ethylene biosynthesis  (production): (nothing) => ET
   non-essential activators: Auxin, CK
   rate = compartment_1 * function_13(Auxin, CK, k12, k12a)
   GO:0009693
13. v13: Removal of ethylene (degradation): ET => (nothing)
   rate = compartment_1 * function_15(ET, k13)
   GO:0042457
14. v14: Conversion of the inactivated form of CTR1 protein to its activated form by Re* (biochemical reaction): CTR1 => CTR1*
   enzymatic catalyst: Re*
   rate = compartment_1 * function_16(Re_star, k14, CTR1)
15. v15: Conversion of the activated form of CTR1 protein to its inactivated form (biochemical reaction): CTR1* => CTR1
   rate = compartment_1 * function_17(CTR1_star, k15)
16. v16: Activation of the downstream of ethylene signalling response is inhibited by  CTR1* (biochemical reaction): (nothing) => X
   inhibitor: CTR1*
   rate = compartment_1 * function_18(CTR1_star, k16, k16a)
17. v17: Removal of the unknown molecule X (degradation): X => (nothing)
   rate = compartment_1 * function_19(X, k17)
   GO:0030163
18. v18: Biosynthesis of cytokinin (production): (nothing) => CK
   inhibitor: Auxin
   rate = compartment_1 * function_20(Auxin, k18a, k18)
   GO:0009691
19. v19: removal of cytokinin (degradation): CK => (nothing)
   rate = compartment_1 * function_21(CK, k19)
   GO:0009823
20. vEthylene: Uptake rate of exogenous ACC (1-aminocyclopropane-1-carboxylic acid) (transport): ACC => ET
   rate = compartment_1 * k_ethylene * ACC
21. vAuxin: Uptake rate of exogenous auxin (indole-3-acetic acid, IAA) (transport): IAA => Auxin
   rate = compartment_1 * k_auxin * IAA
   GO:0060919
22. vCytokinin: Uptake rate of exogenous cytokinin (transport): Cytokinin_ext => CK
   rate = compartment_1 * k_cytokinin * CK_ex
   GO:0010184

Rules and equations
- Ra = RaT - Ra_star
- Re = ReT - Re_star
- CTR1 = CTR1T - CTR1_star

Functions
- function_1(k3, k3a, X, Auxin) = (k3 + k3a * X) * Auxin
- function_2(k1a, X, k1) = k1a / (1 + X / k1)
- function_3(k2, k2a, ET, CK, k2b, PLSp, k2c) = k2 + k2a * ET / (1 + CK / k2b) * PLSp / (k2c + PLSp)
- function_4(k4, Auxin, Ra) = k4 * Auxin * Ra
- function_6(k6, Ra_star, ET, k6a) = k6 * Ra_star / (1 + ET / k6a)
- function_7(k7, PLSm) = k7 * PLSm
- function_8(k8, PLSm) = k8 * PLSm
- function_9(k9, PLSp) = k9 * PLSp
- function_10(k10, PLSp, k10a, Re) = (k10 + k10a * PLSp) * Re
- function_12(Re_star, ET, k11) = k11 * Re_star * ET
- function_13(Auxin, CK, k12, k12a) = k12 + k12a * Auxin * CK
- function_15(ET, k13) = k13 * ET
- function_16(Re_star, k14, CTR1) = k14 * Re_star * CTR1
- function_17(CTR1_star, k15) = k15 * CTR1_star
- function_20(Auxin, k18a, k18) = k18a / (1 + Auxin / k18)
- function_18(CTR1_star, k16, k16a) = k16 - k16a * CTR1_star
- function_19(X, k17) = k17 * X
- function_21(CK, k19) = k19 * CK

Parameters
k1a = 1 per uM per sec; k1 = 1 uM; k2 = 0.2 per uM per sec; k2a = 2.8 per sec; k2b = 1 uM; k2c = 0.01 uM; k3 = 2 per sec; k3a = 0.45 per uM per sec; k4 = 1 per uM per sec; k5 = 1 per sec; k6 = 0.3 per sec; k6a = 0.2 uM
k7 = 1 per sec; k8 = 1 per sec; k9 = 1 per sec; k10 = 0.0003 per sec; k10a = 0.5 per uM per sec; k11 = 5 per uM per sec; k12 = 0.1 per uM per sec; k12a = 0.1 per uM per sec; k13 = 1 per sec; k14 = 3 per uM per sec; k15 = 0.085 per sec; k16 = 0.3 per uM per sec
k16a = 1 per sec; k17 = 0.1 per sec; k18a = 1 per uM per sec; k18 = 0.1 uM; k19 = 1 per sec; k_ethylene = 0.5 per sec; k_auxin = 70 per sec; k_cytokinin = 10 per sec

This is Liu2010_Hormonal_Crosstalk_Arabidopsis (BioModels BIOMD0000000269).

Organism: Arabidopsis thaliana
Publication: PMID 20531403
Annotated as: GO:0009736, GO:0009734, GO:0009873

This is the single cell model for analysis of hormonal crosstalk in Arabidopsis described in the article:
Modelling and experimental analysis of hormonal crosstalk in Arabidopsis.
Liu J, Mehdi S, Topping J, Tarkowski P and Lindsey K. Mol Syst Biol. 2010 Jun 8;6:373; PmID: 20531403 , DOI: 10.1038/msb.2010.26
Abstract:
An important question in plant biology is how genes influence the crosstalk between hormones to regulate growth. In this study, we model POLARIS (PLS) gene function and crosstalk between auxin, ethylene and cytokinin in Arabidopsis. Experimental evidence suggests that PLS acts on or close to the ethylene receptor ETR1, and a mathematical model describing possible PLS-ethylene pathway interactions is developed, and used to make quantitative predictions about PLS-hormone interactions. Modelling correctly predicts experimental results for the effect of the pls gene mutation on endogenous cytokinin concentration. Modelling also reveals a role for PLS in auxin biosynthesis in addition to a role in auxin transport. The model reproduces available mutants, and with new experimental data provides new insights into how PLS regulates auxin concentration, by controlling the relative contribution of auxin transport and biosynthesis and by integrating auxin, ethylene and cytokinin signalling. Modelling further reveals that a bell-shaped dose-response relationship between endogenous auxin and root length is established via PLS. This combined modelling and experimental analysis provides new insights into the integration of hormonal signals in plants.
This model was originally created using Copasi and taken from the supplementary materials of the MSB article. It uses equation 5 for the auxin biosynthesis and was altered to also contain the reactions for ACC, IAA and cytokinine import. Different from the supplementary material, the parameters for the auxin synthesis, v2, are set to k2c = 0.01 uM and k2=0.2 uM_per_sec and for the WT PLS transcription k6=0.3 . To obtain the model described in the first table of the supplementary materials, set k2c=k2=0 and k6=0.9 . For the pls and PLSox mutants, k6 should be set to 0 and 0.45, respectively.